Penbutolol Action Pathway (New) (SMP0126220)

Organism: Homo sapiens
Category: Metabolite Pathway / Drug Action

Summary:
Penbutolol is a non-selective beta blocker. It can be administered orally, where it passes through hepatic portal circulation, and enters the bloodstream and travels to act on cardiomyocytes. In bronchial and vascular smooth muscle, penbutolol can compete with epinephrine for beta-2 adrenergic receptors. By competing with catecholamines for adrenergic receptors, it inhibits sympathetic stimulation of the heart. The reduction of neurotransmitters binding to beta receptor proteins in the heart inhibits adenylate cyclase type 1. Because adenylate cyclase type 1 typically activates cAMP synthesis, which in turn activates PKA production, which then activates SRC and nitric oxide synthase, its inhibition causes the inhibition of cAMP, PKA, SRC and nitric oxide synthase signaling. Following this chain of reactions, we see that the inhibition of nitric oxide synthase reduces nitric oxide production outside the cell which results in vasoconstriction. On a different end of this reaction chain, the inhibition of SRC in essence causes the activation of Caspase 3 and Caspase 9. This Caspase cascade leads to cell apoptosis. The net result of all these reactions is a decreased sympathetic effect on cardiac cells, causing the heart rate to slow and arterial blood pressure to lower; thus, penbutolol administration and binding reduces resting heart rate, cardiac output, afterload, blood pressure and orthostatic hypotension. By prolonging diastolic time, it can prevent re-infarction. One potentially less than desirable effect of non-selective beta blockers like penbutolol is the bronchoconstrictive effect exerted by antagonizing beta-2 adrenergic receptors in the lungs. Clinically, it is used to increase atrioventricular block to treat supraventricular dysrhythmias. Penbutolol also reduce sympathetic activity and is used to treat hypertension, angina, migraine headaches, and hypertrophic subaortic stenosis. Some side effects of using penbutolol may include upset stomach, diarrhea, cough, and lightheadedness.

Proteins:
Tropomyosin alpha-1 chain (TPM1, P09493); Tropomyosin beta chain (TPM2, P07951); Beta-1 adrenergic receptor (ADRB1, P08588); Ryanodine receptor 2 (RYR2, Q92736); cAMP-dependent protein kinase type I-alpha regulatory subunit (PRKAR1A, P10644); Sodium/calcium exchanger 1 (SLC8A1, P32418); Sarcoplasmic/endoplasmic reticulum calcium ATPase 2 (ATP2A2, P16615); cAMP-dependent protein kinase catalytic subunit alpha (PRKACA, P17612)

Compounds and other labels in the diagram:
Activation; Adenosine diphosphate; Adenosine triphosphate; Calcium; Epinephrine; Penbutolol; Phosphate; Propranolol; Sodium; Troponin; Water

References:
PMID 29126136, PMID 31643813, PMID 30000218, PMID 31643457, PMID 2189902, PMID 10441323, PMID 10441324, PMID 2844796, PMID 1374913, PMID 11241183, PMID 14702039, PMID 15046072, PMID 8809036, PMID 11159936